Organism: Didelphis virginiana (North American opossum) (Didelphis marsupialis virginiana)

Sub-pathway: D-ribulose 5-phosphate from D-glucose 6-phosphate (oxidative stage)
Step 1 of 3: Glucose-6-phosphate 1-dehydrogenase, gene G6PD, UniProt P15588, EC 1.-.-.-, 1.1.1.49
  D-glucose 6-phosphate + NADP(+) => 6-phospho-D-glucono-1,5-lactone + NADPH + H(+) [RHEA:15841]
  NAADP(+) + D-glucose 6-phosphate = NAADPH + 6-phospho-D-glucono-1,5-lactone + H(+) [RHEA:86243]
  Location: Cytoplasm, cytosol. Membrane; Peripheral membrane protein
  Evidence for the pathway: by similarity

Pathway: pentose phosphate pathway (carbohydrate degradation) in Didelphis virginiana (North American opossum) (Didelphis marsupialis virginiana).
